ELOVL
Type: protein family
Organism: Homo sapiens
Identifier: SIGNOR-PF93
Members: ELOVL7, ELOVL1, ELOVL4, ELOVL6, ELOVL3, ELOVL2, ELOVL5

Targets:
- ELOVL (protein family) up-regulates the quantity of 3-hydroxyoctadecanoyl-CoA (small molecule) by chemical modification. PMID 31616255
- ELOVL (protein family) down-regulates the quantity of palmitoyl-CoA (small molecule) by chemical modification. PMID 31616255